A KEGG ortholog group

Pathways
- Endocytosis (map04144)
- Necroptosis (map04217)

Functional classification
- KEGG Orthology (KO) > Brite Hierarchies > Protein families: genetic information processing > Membrane trafficking
- KEGG Orthology (KO) > Brite Hierarchies > Protein families: signaling and cellular processes > Exosome
- Membrane trafficking > Endosome - Lysosome transport > Endosomal sorting complexes required for transport (ESCRT) > ESCRT-III complex
- Exosome > Exosomal proteins > Exosomal proteins of other body fluids (saliva and urine)

Name of this ortholog: charged multivesicular body protein 3
KEGG ortholog K12193
Symbol: VPS24, CHMP3

Genes in model organisms
- Homo sapiens (human): RNF103-CHMP3, CHMP3
- Mus musculus (house mouse): Chmp3
- Drosophila melanogaster (fruit fly): Vps24
- Caenorhabditis elegans (nematode): vps-24
- Saccharomyces cerevisiae (budding yeast): VPS24
- Arabidopsis thaliana (thale cress): VPS24.2, VPS24.1
- Rattus norvegicus (rat): Chmp3
- Danio rerio (zebrafish): chmp3
- Schizosaccharomyces pombe (fission yeast): vps24
- Oryza sativa japonica (Japanese rice): 4331337, 4343227

References
- Raiborg C and Stenmark H. The ESCRT machinery in endosomal sorting of ubiquitylated membrane proteins. Nature 458:445-52 (2009) doi:10.1038/nature07961
- Muziol T et al. Structural basis for budding by the ESCRT-III factor CHMP3. Dev Cell 10:821-30 (2006) doi:10.1016/j.devcel.2006.03.013
